A drug

[Properties]
- Formula: CHI3
- Exact mass: 393.7212
- Mol weight: 393.73

[Efficacy]
- Disinfectant (topical)

The drug described above: Iodoform (JP19/USP)
KEGG drug D01910

[Classification]
- Anatomical Therapeutic Chemical (ATC) classification > D DERMATOLOGICALS > D09 MEDICATED DRESSINGS > D09A MEDICATED DRESSINGS > D09AA Medicated dressings with antiinfectives > D09AA13 Iodoform
- Therapeutic category of drugs in Japan > 2  Agents affecting individual organs > 26  Epidermides > 261  Antimicrobial agents > 2612  Iodates
- Therapeutic category of drugs in Japan > 2  Agents affecting individual organs > 27  Dental preparations > 279  Miscellaneous > 2790  Miscellaneous
- Drugs listed in the Japanese Pharmacopoeia > Chemicals

[Comment]
- Same as: C13383
- Therapeutic category: 2612 2790
- ATC code: D09AA13
- Product: D01910<JP>
- Product (mixture): D04856<JP>

[Cross-references]
- CAS: 75-47-8
- PubChem: 7848972
- ChEBI: 37758
- LigandBox: D01910
- J-GLOBAL: J1.456G
